# RPL36A
Organism: Homo sapiens

Complexes listed under this subunit:
1. HT_DM_Cluster107: PGLYRP1, HNRNPA1, HNRNPA2B1, HNRNPH3, HNRNPH1, HNRNPA3, HNRNPF, HNRNPH2, RPL36A, GRSF1, HNRNPA0, HNRNPA1L2, PGLYRP4, PGLYRP2 [Compleat; PMID 22036573]